# ALX40-4C
Type: peptide

Targets:
1. apelin receptor [APLNR] (antagonist; pIC50 5.5; human; PMID 12667811)
2. CXCR4 [CXCR4] (agonist, partial agonist, selective; pIC50 6.1; human; PMID 11923301)